Thyroxine (T4) in serum, Decreased leads to Occurrence, Cystic dilatation (renal tubule)
Key event relationship 2474, AOP-Wiki
Upstream event: Thyroxine (T4) in serum, Decreased
Downstream event: Occurrence, Cystic dilatation (renal tubule)

Taxa (evidence): Sprague-Dawley, human

Part of:
- Kidney dysfunction by decreased thyroid hormone (AOP 128)